One subsystem of OptFlux repository model iBif452, a genome-scale metabolic model of an organism that the file does not name: 1 reaction.

Boundary reactions, extraorganism, both ways: Cyanate_CNO.

Subsystem: Cyanate/Exchange